# P1,P4-bis(5'-uridyl)-tetraphosphate uridylohydrolase
KEGG reaction R00969

## Equation
P1,P4-Bis(5'-uridyl) tetraphosphate + H2O <=> UTP + UMP

## Compounds
  H2O (C00001, H2O)
  UTP (C00075, C9H15N2O15P3)
  UMP (C00105, C9H13N2O9P)
  P1,P4-Bis(5'-uridyl) tetraphosphate (C06198, C18H26N4O23P4)

## Substrate-product pairs
  UTP / P1,P4-Bis(5'-uridyl) tetraphosphate (RC00002)
  UMP / P1,P4-Bis(5'-uridyl) tetraphosphate (RC00002)

## Pathways
  Pyrimidine metabolism (map00240)
  Metabolic pathways (map01100)

## Enzymes
  bis(5'-nucleosyl)-tetraphosphatase (asymmetrical) (EC 3.6.1.17)

## Orthologs
  bis(5'-nucleosidyl)-tetraphosphatase (NUDT2, K01518): human NUDT2
  bis(5'-nucleosidyl)-tetraphosphatase (NUDT25, NUDX25, K26955): Arabidopsis NUDX25
